NEK9: innate immunity interactions
Curated in InnateDB. Organism: Homo sapiens.

NEK9 interacts with Stat3 (physical association). pull down, epithelial cell, embryonic kidney cell line, PMID 24013128